Organism: Mycoplasmoides gallisepticum (strain R(low / passage 15 / clone 2)) (Mycoplasma gallisepticum)

Member: Lipoprotein signal peptidase, gene lspA (MYCGA2100), UniProt Q7NBQ3, EC 3.4.23.36
  Release of signal peptides from bacterial membrane prolipoproteins. Hydrolyzes -Xaa-Yaa-Zaa-|-(S,diacylglyceryl)Cys-, in which Xaa is hydrophobic (preferably Leu), and Yaa (Ala or Ser) and Zaa (Gly or Ala) have small, neutral side chains.
  Location: Cell membrane; Multi-pass membrane protein
  Function: This protein specifically catalyzes the removal of signal peptides from prolipoproteins.
  Evidence for the pathway: by sequence model

Pathway: lipoprotein biosynthesis (signal peptide cleavage) (protein modification) in Mycoplasmoides gallisepticum (strain R(low / passage 15 / clone 2)) (Mycoplasma gallisepticum).
